Pathway figure: NFkB activation pathway and its different inhibition steps
Paper: Modulators of HIF1α and NFkB in Cancer Treatment: Is it a Rational Approach for Controlling Malignant Progression?. Marco Tafani, et al. Front Pharmacol. 2013;4:13. PMC3569619, F4
